PRDX5 (peroxiredoxin 5)
Signalling relations curated in SPIKE. Organism: Homo sapiens.

Member of: Peroxiredoxins (family)
Interacts with: IKBKE (Y2H) [PMID 17145710]; BAG6 (IP) [PMID 16713569]; CCDC90B (Y2H) [PMID 16169070]